Pathway figure: GSK3 plays pivotal roles in the establishment and maintenance of neuronal polarization
Paper: Role of GSK3 Signaling in Neuronal Morphogenesis. Yun Tai Kim, et al. Front Mol Neurosci. 2011;4:48. PMC3222852, F1
Possible Homo sapiens genes, matched automatically to the figure's text: PTEN, TSC2, TSC1, RHEB, MTOR, APC, KIF13B

Caption: GSK3 plays pivotal roles in the establishment and maintenance of neuronal polarization. Neuronal polarization process begins by breaking cell symmetry, which is thought to be initiated by local activation of intracellular signaling in the nascent axon. Symmetry-breaking signals might involve confined activation of cell surface receptors, such as G protein-coupled receptors (GPCRs) or receptor tyrosine kinases, in the growth cone of the future axon. Several lines of evidence suggest GSK3 as a crucial node molecule of the initial symmetry-breaking pathways, such as the protein kinase A (PKA)–LKB1 pathway, the PI3K–partition defective protein (Par) pathway, and the Wnt–disheveled (Dvl) pathway. Local activation of symmetry-breaking signals leads to the reorganization of cytoskeletal elements, thereby establishing neuronal polarity. GSK3 might serve as a key molecule in the coordination of cytoskeletal elements by controlling microtubule dynamics and assembly via regulation of several microtubule-binding proteins (MBPs). Microtubule affinity-regulating kinase (MARK) has also been suggested to function downstream of the Par complex to control neuronal polarization by regulating MBPs. Once the symmetry is broken, maintaining the selective extension one neurite – the future axon – can be controlled by multiple mechanisms, including local protein synthesis and degradation, and selective transport mechanisms. GSK3 has been implicated in the local protein synthesis pathway by controlling the activity of the mammalian target of rapamycin (mTOR) complex via phosphorylating tuberous sclerosis 2 (TSC2), but the exact roles of the players involved and their regulation in the context of axon growth await to be determined. Local protein degradation through activation of the ubiquitin–proteasome system (UPS) is another possible mechanism to maintain asymmetrical accumulation of polarity proteins. Molecules that control GSK3 activity, such as Akt, PAR3/6, and LKB1, have been suggested as targets of the local degradation process. In addition, accumulating evidence suggests that protein levels of multiple downstream substrates of GSK3 are controlled by phosphorylation-dependent proteolytic degradation. Future studies are required to determine whether GSK3 activation in dendrites plays a part in maintaining the polarized growth of the axon and restricting the growth of the dendrites by controlling local protein degradation. Finally, selective delivery of membrane and cytoskeletal components and signaling proteins into defined compartments is an important mechanism to maintain neuronal polarity. GSK3 phosphorylates several motor proteins and polarity proteins to control their selective transport and localization. See text for further details for each of the mechanism depicted in the figure.
